RHEA:32919: methyl (indol-3-yl)acetate + H2O = (indol-3-yl)acetate + methanol + H(+)

Participants:
- methyl (indol-3-yl)acetate: CHEBI:72782; formula C11H11NO2, charge 0; SMILES COC(=O)Cc1c[nH]c2ccccc12
- H2O [water]: CHEBI:15377; formula H2O, charge 0; SMILES O
- (indol-3-yl)acetate [indole-3-acetate]: CHEBI:30854; formula C10H8NO2, charge -1; SMILES O=C([O-])Cc1c[nH]c2ccccc12
- methanol: CHEBI:17790; formula CH4O, charge 0; SMILES CO
- H(+) [hydron]: CHEBI:15378; formula H, charge 1; SMILES [H+]
Reaction SMILES (left to right): COC(=O)CC1=CNC2=C1C=CC=C2.[H]O[H]>>O=C([O-])CC1=CN/C2=C\C=C/C=C\12.CO.[H+]
Status: approved, chemically balanced.
Gene Ontology function: GO:0080030 methyl indole-3-acetate esterase activity
Cross-references: MetaCyc RXN-10711

Enzymes curated in Swiss-Prot (8 proteins, 1 organisms):
- Arabidopsis thaliana (Mouse-ear cress): MES9, Methylesterase 9 (O23171; physiological direction left-to-right; experimental; PMID:18467465); MES16, pFDCC methylesterase MES16 (O23512; physiological direction left-to-right; experimental; PMID:18467465); MES7, Methylesterase 7 (O80472; physiological direction left-to-right; experimental; PMID:18467465); MES2, Methylesterase 2 (O80476; physiological direction left-to-right; experimental; PMID:18467465); MES3, Methylesterase 3 (O80477; physiological direction left-to-right; experimental; PMID:18467465); MES1, Methylesterase 1 (Q8S8S9; physiological direction left-to-right; experimental; PMID:18467465); MES18, Methylesterase 18 (Q9LVL9; physiological direction left-to-right; experimental; PMID:18467465); MES17, Methylesterase 17 (Q9SG92; physiological direction left-to-right; experimental; PMID:18467465)

Literature: PMID:18467465
